BUG1 (SGD:S000002257)
GO-CAM causal activity model. Organism: Saccharomyces cerevisiae S288C.

Annotated activities:
- BUG1 acts in endoplasmic reticulum to Golgi vesicle-mediated transport [PMID 16269340]
- BUG1 acts in protein secretion [PMID 20156967]
- BUG1 has no recorded molecular function [GO_REF:0000015]
Other statements:
- BUG1 (located in cis-Golgi network) [PMID 17261844]
- BUG1 (located in cytoplasm) [PMID 14562095]